# References for The Hetero-Oligomeric Peptidic Synthetic 3-in-1 Transporter (HOP-3in1T) Family (TC 1.D.153)

Zeng, H., J. Shen, and R. Ye. (2021). Crystal Packing-Guided Construction of Hetero-Oligomeric Peptidic Ensembles as Synthetic 3-in-1 Transporters. Angew Chem Int Ed Engl. [Epub: Ahead of Print]